Pathway: UMP biosynthesis via de novo pathway
Organism: Paracoccidioides brasiliensis

Class: Pyrimidine metabolism

Sub-pathway: UMP from orotate
Step 2 of 2: Orotidine 5'-phosphate decarboxylase, gene URA3, UniProt Q9C131, EC 4.1.1.23
  orotidine 5'-phosphate + H(+) = UMP + CO2 [RHEA:11596]
